Organism: Chromohalobacter israelensis (strain ATCC BAA-138 / DSM 3043 / CIP 106854 / NCIMB 13768 / 1H11) (Chromohalobacter salexigens)

Sub-pathway: (R)-lactate from methylglyoxal
Step 2 of 2: Hydroxyacylglutathione hydrolase, gene gloB (Csal_1944), UniProt Q1QW62, EC 3.1.2.6
  an S-(2-hydroxyacyl)glutathione + H2O = a 2-hydroxy carboxylate + glutathione + H(+) [RHEA:21864]
  Cofactors: Zn(2+)
  Evidence for the pathway: by sequence model

Pathway: methylglyoxal degradation (secondary metabolite metabolism) in Chromohalobacter israelensis (strain ATCC BAA-138 / DSM 3043 / CIP 106854 / NCIMB 13768 / 1H11) (Chromohalobacter salexigens).
